A model explains the interaction between BCAA catabolism and TAG homeostasis in Chlamydomonas
Branched-Chain Amino Acid Catabolism Impacts Triacylglycerol Homeostasis in Chlamydomonas reinhardtii. Yuanxue Liang, et al. Plant Physiol. 2019 Apr;179(4):1502-1514. PMC6446750, Figure 6

A model explains the interaction between BCAA catabolism and TAG homeostasis in Chlamydomonas. Blue lines indicate potential flow of reducing equivalents; red lines indicate flow of ATP and black lines indicate carbon flow. When N starved, the free AA pool in cells is depleted. The degradation of some of these free AAs, namely BCAAs, produces acetyl-CoA as well as NADH, which is fed into the mitochondrial respiratory chain. The production of acetyl-CoA and ATP from BCAA catabolism contributes to TAG synthesis during N starvation. In addition, upon N resupply in the dark, the production of ATP through the BCAA catabolic pathway becomes essential to initiate the β-oxidation of fatty acids, as its earlier steps require two molecules of ATP (first, the transport of free fatty acids into peroxisomes is an ATP-requiring reaction, catalyzed by the ABC transporter called comatose [CTS]; second, the activation of free fatty acids to their CoA esters is an ATP-dependent reaction, catalyzed by long-chain acyl-CoA synthetase [LACS]). Furthermore, BCAA could also play a regulatory role in governing lipid homeostasis. ETC, Electron transport chain; FA, fatty acid; FAS, fatty acid synthase; TCA, tricarboxylic acid cycle.
